outer dense fiber protein 2
KEGG ortholog K16479
Symbol: ODF2

Functional classification
  KEGG Orthology (KO) > Brite Hierarchies > Protein families: genetic information processing > Chromosome and associated proteins
  KEGG Orthology (KO) > Brite Hierarchies > Protein families: signaling and cellular processes > Cilium and associated proteins
  Chromosome and associated proteins > Eukaryotic type > Centrosome formation proteins > Centriole proteins
  Cilium and associated proteins > Motile cilia and associated proteins > Sperm associated proteins

Genes in model organisms
  Homo sapiens (human): ODF2
  Mus musculus (house mouse): Odf2
  Rattus norvegicus (rat): Odf2
  Danio rerio (zebrafish): odf2b, odf2a

References
  Soung NK et al. Requirement of hCenexin for proper mitotic functions of polo-like kinase 1 at the centrosomes. Mol Cell Biol 26:8316-35 (2006) doi:10.1128/MCB.00671-06
